Organism: Homo sapiens
Source: CollecTRI2
Regulator class: DNA-binding transcription factor
Content: signed links from curated resources and from text mining of abstracts (ExTRI2); counts in brackets are statements of an increase or a decrease

Repressed targets (2):
- CC2D1A (coiled-coil and C2 domain containing 1A): ExTRI2; PMID 21155902
- HTR1A (5-hydroxytryptamine receptor 1A): ExTRI2, SIGNOR (0 up, 9 down); PMID 19423080, 21155902, 21619616

Regulator: CC2D1B (coiled-coil and C2 domain containing 1B)
